# Xanthine dehydrogenase/oxidase (XDH, UniProt P47989)

Organism: Homo sapiens
Cofactors: FAD, 2 2Fe-2S, 2 Molybdopterin
EC: 1.17.1.4; 1.17.3.2
Copies in the complex: 2

## Reactions catalysed
Hypoxanthine + Oxygen + Water => Xanthine + Hydrogen peroxide
Xanthine + NAD + Water => Uric acid + NADH
1-Methylxanthine + Water + Oxygen => 1-Methyluric acid + Hydrogen peroxide
Paraxanthine + Oxygen + Water => 1,7-Dimethyluric acid + Hydrogen peroxide
Theobromine + Water + Oxygen => 3,7-Dimethyluric acid + Hydrogen peroxide
7-Methylxanthine + Oxygen + Water => 7-Methyluric acid + Hydrogen peroxide
Mercaptopurine + NAD + Water => 6-thiouric acid + NADH
Doxorubicin + NADH => Doxorubicin-semiquinone + NAD
Doxorubicin => Doxorubicinol deoxaglycone

## Function
Key enzyme in purine degradation. Catalyzes the oxidation of hypoxanthine to xanthine. Catalyzes the oxidation of xanthine to uric acid. Contributes to the generation of reactive oxygen species. Has also low oxidase activity towards aldehydes (in vitro).